Mechanism diagram of the cGAS-STING signaling pathway
The role of the cGAS-STING pathway in chronic pulmonary inflammatory diseases. Mengxiang Tian, et al. Front Med (Lausanne). 2024;11(NA). PMC11557406, F1

Mechanism diagram of the cGAS-STING signaling pathway. When viral or bacterial infections or genomic instability occur in cells, endogenous or exogenous DNA enters the cytoplasm. cGAS binds to the DNA, undergoes a conformational change, and catalyzes the synthesis of cyclic GMP-AMP (cGAMP) from GTP and ATP. cGAMP then binds to STING, causing STING to translocate from the endoplasmic reticulum to the Golgi apparatus, where it activates the downstream signaling molecule TBK1 (tank binding kinase 1). TBK1 subsequently phosphorylates and activates IRF3 (interferon regulatory factor 3). The activated IRF3 enters the nucleus and initiates the release of type I interferons. Additionally, STING activates the IKK (I-κB kinase) complex, further activating the NF-κB pathway to promote the expression of inflammatory cytokines
